dAMP + H2O = 2'-deoxyadenosine + phosphate
Rhea reaction RHEA:29371

Left side:
- dAMP [2'-deoxyadenosine 5'-monophosphate(2−)]: CHEBI:58245; formula C10H12N5O6P, charge -2; SMILES Nc1ncnc2c1ncn2[C@H]1C[C@H](O)[C@@H](COP(=O)([O-])[O-])O1
- H2O [water]: CHEBI:15377; formula H2O, charge 0; SMILES O
Right side:
- 2'-deoxyadenosine: CHEBI:17256; formula C10H13N5O3, charge 0; SMILES Nc1ncnc2c1ncn2[C@H]1C[C@H](O)[C@@H](CO)O1
- phosphate [hydrogenphosphate]: CHEBI:43474; formula HO4P, charge -2; SMILES O=P([O-])([O-])O
Reaction SMILES (left to right): NC1=NC=NC2=C1N=CN2[C@H]1C[C@H](O)[C@@H](COP(=O)([O-])[O-])O1.[H]O[H]>>NC1=C2N=CN([C@H]3C[C@H](O)[C@@H](CO)O3)C2=NC=N1.O=P([O-])([O-])O
Status: approved, chemically balanced.
Gene Ontology function: GO:0002953 5'-deoxynucleotidase activity
Cross-references: EcoCyc RXN-14161; MetaCyc RXN-14161; KEGG R02088
Specific form of: a 2'-deoxyribonucleoside 5'-phosphate + H2O = a 2'-deoxyribonucleoside + phosphate (RHEA:36167)

Enzymes curated in Swiss-Prot (12 proteins, 10 organisms):
- Acinetobacter phage SH-Ab 15497: datZ, dATP triphosphohydrolase (A0A2H5BHG9; experimental; PMID:33926954)
- Cyanophage S-2L (Cyanobacteria phage S-2L): datZ, dATP triphosphohydrolase (A0A7U3TCA2; experimental; PMID:33893297, PMID:33926954)
- Escherichia coli (strain K12): yfbR, 5'-deoxynucleotidase YfbR (P76491; experimental; PMID:15489502, PMID:18353368)
- Homo sapiens (Human): NT5E, 5'-nucleotidase (P21589; experimental; PMID:22997138, PMID:34403084); NT5C, 5'(3')-deoxyribonucleotidase, cytosolic type (Q8TCD5; by similarity)
- Mus musculus (Mouse): Nt5e, 5'-nucleotidase (Q61503; by similarity); Nt5c, 5'(3')-deoxyribonucleotidase, cytosolic type (Q9JM14; experimental; PMID:10681516)
- Pyrobaculum aerophilum (strain ATCC 51768 / DSM 7523 / JCM 9630 / CIP 104966 / NBRC 100827 / IM2): surE1, 5'-nucleotidase SurE 1 (Q8ZU79; experimental; PMID:12595266)
- Salmonella phage PMBT28: datZ, dATP triphosphohydrolase (A0A2L0V156; experimental; PMID:33926954)
- Bos taurus (Bovine): NT5E, 5'-nucleotidase (Q05927; by similarity)
- Rattus norvegicus (Rat): Nt5e, 5'-nucleotidase (P21588; by similarity)
- Vibrio phage phiVC8: datZ, dATP triphosphohydrolase (G3FFN4; by similarity)

Literature: PMID:15489502, PMID:33926954, PMID:16297670
